Regulog: Cobalamin - Rhizobiales
Species: Rhizobiales
Database: RegPrecise 3
Biological process: Cobalamin biosynthesis
Effector: Adenosylcobalamin
Regulator family: RF00174
Regulator type: RNA regulatory element
Genomes: Mesorhizobium loti MAFF303099 (19 genes); Rhizobium sp. NGR234 (8 genes); Brucella melitensis 16M (17 genes); Xanthobacter autotrophicus Py2 (15 genes); Agrobacterium tumefaciens str. C58 (Cereon) (18 genes); Rhizobium leguminosarum bv. viciae 3841 (8 genes); Bradyrhizobium japonicum USDA 110 (15 genes); Rhodopseudomonas palustris CGA009 (23 genes); Mesorhizobium sp. BNC1 (6 genes); Sinorhizobium meliloti 1021 (7 genes); Bradyrhizobium sp. BTAi1 (10 genes); Nitrobacter winogradskyi Nb-255 (4 genes); Rhizobium etli CFN 42 (5 genes); Azorhizobium caulinodans ORS 571 (4 genes)

Regulated gene orthologs, most conserved first:
- cobW (CobW GTPase involved in cobalt insertion for B12 biosynthesis): 8 of 14 genomes (mlr1375, BMEI0694, Xaut_3287, Atu2805, blr3261, RPA0715, BBta_3143, AZC_3934)
- cobN (CobN component of cobalt chelatase involved in B12 biosynthesis): 8 of 14 genomes (mlr1377, BMEI0695, Xaut_3286, Atu2804, blr3263, RPA0716, BBta_3144, AZC_3935)
- cfrX (Predicted metal-binding protein): 7 of 14 genomes (mlr1374, Xaut_3288, Atu2806, blr3262, RPA0713, BBta_3142, AZC_3933)
- cbiC (Cobalt-precorrin-8x methylmutase (EC 5.4.1.2)): 6 of 14 genomes (mlr1379, Xaut_3284, Atu2802, blr3265, RPA2090, BBta_3146)
- cbiL (Cobalt-precorrin-2 C20-methyltransferase (EC 2.1.1.130)): 6 of 14 genomes (mlr1380, Xaut_3283, Atu2801, blr3266, RPA2089, BBta_3147)
- cbiH (Cobalt-precorrin-3b C17-methyltransferase): 6 of 14 genomes (mlr1381, Xaut_3282, Atu2800, blr3267, RPA2088, BBta_3148)
- btuD (Vitamin B12 ABC transporter, ATPase component BtuD): 6 of 14 genomes (mlr8227, NGR_b02530, BMEII0537, Atu3394, RL3050, SMb20058)
- btuF (Vitamin B12 ABC transporter, B12-binding component BtuF): 6 of 14 genomes (mlr8228, NGR_b02510, BMEII0535, Atu3396, RL3052, SMb20056)
- btuC (Vitamin B12 ABC transporter, permease component BtuC): 6 of 14 genomes (mlr8229, NGR_b02520, BMEII0536, Atu3395, RL3051, SMb20057)
- bluB (Cobalamin biosynthesis protein BluB @ 5,6-dimethylbenzimidazole synthase, flavin destructase family): 6 of 14 genomes (mll7468, NGR_c16920, Atu1654, RL2681, SMc00166, RHE_CH02368)
- cobG (Cobalamin biosynthesis protein CobG): 5 of 14 genomes (mlr1378, Xaut_3285, Atu2803, blr3264, BBta_3145)
- cbtB (Putative cobalt transporter, subunit CbtB): 5 of 14 genomes (msl1310, NGR_c21910, BMEI0691, Xaut_3774, Atu0883)
- cbtA (Predicted cobalt transporter CbtA): 5 of 14 genomes (mll1309, NGR_c21920, BMEI0692, Xaut_3775, Atu0884)
- btuB (Cobalamin specific TonB-dependent receptor): 5 of 14 genomes (Xaut_0422, bll4766, RPA4803, BBta_6080, Nwi_2219)
- cobU (Adenosylcobinamide-phosphate guanylyltransferase (EC 2.7.7.62)): 4 of 14 genomes (mll1308, BMEI0693, Xaut_3776, RPA0714)
- btuR (Cob(I)alamin adenosyltransferase (EC 2.5.1.17)): 4 of 14 genomes (mll1306, BMEI0696, Xaut_3777, RPA0717)
- nrdH (Glutaredoxin-like protein NrdH, required for reduction of Ribonucleotide reductase class Ib): 4 of 14 genomes (BMEII0932, Atu0068, RL4261, RHE_CH03718)
- nrdI (Ribonucleotide reduction protein NrdI): 4 of 14 genomes (BMEII0931, Atu0069, RL4260, RHE_CH03717)
- nrdE (Ribonucleotide reductase of class Ib (aerobic), alpha subunit (EC 1.17.4.1)): 4 of 14 genomes (BMEII0930, Atu0070, RL4259, RHE_CH03716)
- nrdF (Ribonucleotide reductase of class Ib (aerobic), beta subunit (EC 1.17.4.1)): 4 of 14 genomes (BMEII0929, Atu0071, RL4258, RHE_CH03715)
- cbtC (Predicted cobalt transporter CbtC): 4 of 14 genomes (Xaut_0420, blr3274, SM_b20556, AZC_0148)
- ardX (Phenylpropionate dioxygenase and related ring-hydroxylating dioxygenases, large terminal subunit): 3 of 14 genomes (mll5101, NGR_c26320, SMc00982)
- frdX (Flavodoxin reductases (ferredoxin-NADPH reductases) family 1): 3 of 14 genomes (mll5100, NGR_c26310, SMc00981)
- btuF1 (Vitamin B12 ABC transporter, B12-binding component BtuF): 3 of 14 genomes (BMEI0658, RPA2081, Meso_2064)
- btuC1 (Vitamin B12 ABC transporter, permease component BtuC): 3 of 14 genomes (BMEI0659, RPA0723, Meso_2065)
- btuD1 (Vitamin B12 ABC transporter, ATPase component BtuD): 3 of 14 genomes (BMEI0660, RPA0722, Meso_2066)
- btuB1 (Outer membrane cobalamin receptor protein): 2 of 14 genomes (BMEI0657, Meso_2063)
- cbiP (Cobyric acid synthase): 2 of 14 genomes (Xaut_3778, RPA0718)
- cobF (Precorrin-6A synthase (EC 2.1.1.152)): 2 of 14 genomes (blr3275, RPA2097)
- cobT (Nicotinate-nucleotide--dimethylbenzimidazole phosphoribosyltransferase (EC 2.4.2.21)): 2 of 14 genomes (blr3276, RPA2094)
- btuB2 (Outer membrane vitamin B12 receptor BtuB): 2 of 14 genomes (blr3278, RPA0407)
- btuN (Optional hypothetical component of the B12 transporter BtuN): 2 of 14 genomes (blr3280, RPA0406)
- metE (5-methyltetrahydropteroyltriglutamate--homocysteine methyltransferase (EC 2.1.1.14)): 2 of 14 genomes (RPA2397, Nwi_2890)
- nrdA (Ribonucleotide reductase of class Ia (aerobic), alpha subunit (EC 1.17.4.1)): 2 of 14 genomes (Meso_2703, Nwi_2888)
- achX (acyl-CoA hydrolase): 1 of 14 genomes (Atu3826)
- (EC 2.1.1.14) (5-methyltetrahydropteroyltriglutamate--homocysteine methyltransferase (EC 2.1.1.14)): 1 of 14 genomes (blr2068)
- crdX (Cobalamine-related hypothetical metal-binding protein CrdX): 1 of 14 genomes (RPA0994)
- cobS (Cobalamin synthase): 1 of 14 genomes (RPA2095)
- hoxN (HoxN/HupN/NixA family cobalt transporter): 1 of 14 genomes (RPA0724)
- hupE (HupE-UreJ family cobalt transporter): 1 of 14 genomes (BBta_3141)
- nrdB (Ribonucleotide reductase of class Ia (aerobic), beta subunit (EC 1.17.4.1)): 1 of 14 genomes (Nwi_2887)
